Possible Homo sapiens genes, matched automatically to the figure's text: GSK3B, CTNNB1, APC, TNIK, CRP, ROR2, ROR1

Caption: Canonical Wnt signalling pathway and pharmacological inhibitors under investigation in cancer
Paper: Wnt/β-catenin signalling: function, biological mechanisms, and therapeutic opportunities. Jiaqi Liu, et al. Signal Transduct Target Ther. 2022;7:3. PMC8724284, F4
Pathway figure: Wnt/Beta-catenin signalling: function, biological mechanisms, and therapeutic opportunities
